Complex: HDAC10-MSH2 complex
Species: Homo sapiens
Database: CORUM
Description: MutS homolog 2 (MSH2) is an essential DNA mismatch repair (MMR) protein. It interacts with MSH6 or MSH3 to form the MutSalpha or MutSbeta complex, respectively, which recognize base-base mispairs and insertions/deletions and initiate the repair process. Histone deacetylase 10 (HDAC10), a class IIb HDAC protein, interacts with MSH2 and deacetylates MSH2 at Lys-73, which might stimulate MSH2 activity. HDAC10 overexpression in HeLa cells stimulates cellular DNA mismatch repair (MMR) protein activity, whereas HDAC10 knockdown decreases DNA MMR activity (PMID: 26221039).
Functions: histone deacetylase activity; DNA repair; mismatch repair; histone deacetylase binding
Disease: Mutation or dysregulation of MSH2 causes genomic instability that can lead to cancer (PMID: 26221039).
Drugs: Class IIb members are sensitive to trichostatin A (TSA), but insensitive to sodium butyrate (NaB) (PMID: 26221039).
Cell line: HEK293 cells, HeLa cells
Purification: far western blotting; western blot; Identification by mass spectrometry; flag tag
Reference: PMID 26221039

Subunits (2):
- HDAC10 (histone deacetylase 10): Polyamine deacetylase HDAC10
- MSH2 (mutS homolog 2): DNA mismatch repair protein Msh2
